Organism: Psychromonadaceae/Aeromonadales
Source: RegPrecise 3
Regulator type: Transcription factor
Regulation mode: repressor
Genomes: Aeromonas hydrophila subsp. hydrophila ATCC 7966 (5 genes); Aeromonas salmonicida subsp. salmonicida A449 (5 genes); Tolumonas auensis DSM 9187 (3 genes)
Most common sites: CAGCTGAAACGGTTTAGCTG, TAGCTAAATTGGTTTAGCTA, TGGCTAAAACGGTTTAGCTG, TAGCTAAATCGGTTTAGCTG, TGGCTGAAAGGGTTTAGCTG, TAGCTAAAACGGTTTAGCTA

Regulated gene orthologs, most conserved first:
- scrA (PTS system, sucrose-specific IIB component (EC 2.7.1.69) / PTS system, sucrose-specific IIC component (EC 2.7.1.69)): 3 of 3 genomes (AHA_2979, ASA_2992, Tola_0815)
- scrB (Sucrose-6-phosphate hydrolase (EC 3.2.1.26)): 3 of 3 genomes (AHA_2978, ASA_2991, Tola_0814)
- scrR (Sucrose operon repressor ScrR, LacI family): 3 of 3 genomes (AHA_2977, ASA_2990, Tola_0813)
- scrY (Sucrose-specific outer membrane porin): 2 of 3 genomes (AHA_2981, ASA_2994)
- scrK (Fructokinase (EC 2.7.1.4)): 2 of 3 genomes (AHA_2980, ASA_2993)

Regulog: ScrR - Psychromonadaceae/Aeromonadales
Biological process: Sucrose utilization
Effector: Sucrose-6-phosphate
Regulator family: LacI
